EC 2.1.1.142, cycloartenol 24-C-methyltransferase (SABIO-RK enzyme)
Other names: sterol C-methyltransferase; S-adenosyl-L-methionine:cycloartenol 24-C-methyltransferase
Class: Transferases > Transferring one-carbon groups > Methyltransferases

Reactions measured:
- S-Adenosyl-L-methionine + Cycloartenol <-> S-Adenosyl-L-homocysteine + (24R)-24-Methylcycloarta-8,25-dien-3-beta-ol
- S-Adenosyl-L-methionine + Cycloartenol <-> S-Adenosyl-L-homocysteine + 24-Methylenecycloartanol
- S-Adenosyl-L-methionine + Cyclobranol <-> S-Adenosyl-L-homocysteine + 24-Methylene-25-methylcycloartanol